Curated chemical-gene interactions, Comparative Toxicogenomics Database
Organism: organism not stated

The compound results in decreased activity of protein:
- THRB (PMID 20410157)

Compound: cyfluthrin (MeSH C052570)
